# DGCR8
Organism: Homo sapiens
Identifier: Q8WYQ5
Protein name: Microprocessor complex subunit DGCR8

Regulation collected from pathway and interaction resources:
- ABL1 (Tyrosine-protein kinase ABL1) activates DGCR8 [RLIMS-P, SIGNOR, iPTMnet; PMID 26126715, 27182551]
- ATM (Serine-protein kinase ATM) activates DGCR8 [REACH, SIGNOR, Sparser; PMID 34188037]
- MAPK8 (Mitogen-activated protein kinase 8) acts on DGCR8 [PhosphoSite; PMID 28380355]
- SMAD2 (SMAD family member 2) activates DGCR8 [SPIKE; PMID 21102523]
- SMAD3 (SMAD family member 3) activates DGCR8 [SPIKE; PMID 21102523]
- USP1 (Ubiquitin carboxyl-terminal hydrolase 1) activates DGCR8 [SIGNOR; PMID 34188037]
- Signalling regulators without a cited paper, each activates DGCR8: CDKL5, DYRK4, NPR2, SCYL1 [PhosphoNetworks, Wang]
- hsa-miR-126* targets the mRNA of DGCR8 [miRTarBase; PMID 33098220]
- Phosphorylation at Ser153 by MAPK8 [PhosphoSite]
- Phosphorylation at Tyr267 by ABL1 [PhosphoSite, RLIMS-P, SIGNOR; PMID 26126715, 27182551]
- Phosphorylation at Ser677 by ATM [PhosphoSite, REACH, SIGNOR, Sparser; PMID 34188037]
- Binding partners, no direction known: DGCR8 [DIP, HINT; PMID 17159994, 15574589, 32220646]; DROSHA [HINT, HPRD, IntAct, SPIKE; PMID 15531877, 15574589, 15589161, 17765891, 19626115, 22222205, 22796965, 23995758, 24581491, 26496610, 26748718, 32220645, 32220646, 33961781, 35914814, 17145710]; SRPK1 [HINT, IntAct, Lit-BM-17; PMID 23602568, 33961781]

Intercellular roles and location: intracellular